Rv2324 regulon
Mycobacterium tuberculosis H37Rv, Abasy Atlas

Regulator gene: AsnC family transcriptional regulator

Repressed targets (12):
- Rv2323c, hypothetical protein: weak evidence
- Rv2803, hypothetical protein: weak evidence
- gcvP, glycine dehydrogenase: weak evidence
- cyp135B1, cytochrome P450 Cyp135B1: weak evidence
- Rv2646, integrase: weak evidence
- Rv2645, hypothetical protein: weak evidence
- PPE52, PPE family protein PPE52: weak evidence
- lpqR, lipoprotein LpqR: weak evidence
- Rv2311, hypothetical protein: weak evidence
- Rv2312, hypothetical protein: weak evidence
- PE_PGRS38, PE-PGRS family protein PE_PGRS38: weak evidence
- PE17, PE family protein PE17: weak evidence

Targets with no stated sign (121):
- Rv2597, membrane protein: weak evidence
- Rv1322, hypothetical protein: weak evidence
- Rv0139, oxidoreductase: weak evidence
- uvrA, excinuclease ABC subunit UvrA: weak evidence
- Rv2203, membrane protein: weak evidence
- Rv2562: weak evidence
- Rv3241c, hypothetical protein: weak evidence
- Rv2585c, lipoprotein: weak evidence
- Rv3740c, diacyglycerol O-acyltransferase: weak evidence
- Rv1339, hypothetical protein: weak evidence
- Rv0997, hypothetical protein: weak evidence
- Rv0843, dehydrogenase: weak evidence
- Rv0831c, hypothetical protein: weak evidence
- Rv1000c, hypothetical protein: weak evidence
- lipQ, carboxylesterase LipQ: weak evidence
- atpE, ATP synthase subunit C: weak evidence
- Rv3660c, hypothetical protein: weak evidence
- Rv3827c, transposase: weak evidence
- embA, arabinosyltransferase A: weak evidence
- Rv3238c, integral membrane protein: weak evidence
- echA14, enoyl-CoA hydratase EchA14: weak evidence
- hbhA, heparin binding hemagglutinin HbhA: weak evidence
- rpfC, resuscitation-promoting factor RpfC: weak evidence
- mprA, two-component response regulator MrpA: weak evidence
- fadE2, acyl-CoA dehydrogenase FadE2: weak evidence
- lppB, lipoprotein LppB: weak evidence
- glyQS, glycine--tRNA ligase: weak evidence
- lppJ, lipoprotein LppJ: weak evidence
- Rv0052, hypothetical protein: weak evidence
- rplJ, 50S ribosomal protein L10: weak evidence
- cobL, precorrin-6Y C(5,15)-methyltransferase: weak evidence
- aroK, shikimate kinase: weak evidence
- Rv3064c, integral membrane protein: weak evidence
- mazE3, antitoxin MazE3: weak evidence
- rraA, RNase E regulator RraA: weak evidence
- ligA, DNA ligase A: weak evidence
- Rv3798, insertion sequence element IS1557 transposase: weak evidence
- espB, ESX-1 secretion-associated protein EspB: weak evidence
- kstR, HTH-type transcriptional regulator KstR: weak evidence
- trmB, tRNA (guanine-N(7)-)-methyltransferase: weak evidence
- pks5, polyketide synthase: weak evidence
- PPE64, PPE family protein PPE64: weak evidence
- mce1D, Mce family protein Mce1D: weak evidence
- Rv2723, integral membrane protein: weak evidence
- Rv2722, hypothetical protein: weak evidence
- fadD6, fatty-acid--CoA ligase FadD6: weak evidence
- Rv1861, transmembrane protein: weak evidence
- grcC2, polyprenyl-diphosphate synthase GrcC: weak evidence
- Rv3645, transmembrane protein: weak evidence
- mmr, multidrug resistance protein Mmr: weak evidence
- bisC, biotin sulfoxide reductase BisC: weak evidence
- Rv0299, toxin: weak evidence
- glmM, phosphoglucosamine mutase: weak evidence
- Rv2336, hypothetical protein: weak evidence
- mycP1, membrane-anchored mycosin: weak evidence
- mazF3, mRNA interferase MazF3: weak evidence
- Rv3033, hypothetical protein: weak evidence
- Rv1104: weak evidence
- Rv1504c: weak evidence
- eccB4, ESX-4 secretion system protein EccB4: weak evidence
- Rv3046c, hypothetical protein: weak evidence
- Rv3771c, hypothetical protein: weak evidence
- Rv3239c, transmembrane transport protein: weak evidence
- eccD2, ESX-2 secretion system protein EccD: weak evidence
- vapC30, ribonuclease VapC30: weak evidence
- Rv2307c, hypothetical protein: weak evidence
- relE, toxin RelE: weak evidence
- lprQ, lipoprotein LprQ: weak evidence
- Rv1619, hypothetical protein: weak evidence
- tesB1, acyl-CoA thioesterase TesB: weak evidence
- kstR2, HTH-type transcriptional regulator KstR2: weak evidence
- yrbE4B, integral membrane protein: weak evidence
- pflA, pyruvate formate lyase activating protein PflA: weak evidence
- Rv2802c, arginine/alanine-rich protein: weak evidence
- glyA2, serine hydroxymethyltransferase: weak evidence
- Rv1374c, hypothetical protein: weak evidence
- Rv0207c, hypothetical protein: weak evidence
- Rv1341, non-canonical purine NTP pyrophosphatase: weak evidence
- mtrA, two component DNA-binding response regulator MtrA: weak evidence
- Rv3661, hypothetical protein: weak evidence
- lpqD, lipoprotein LpqD: weak evidence
- lpqZ, lipoprotein LpqZ: weak evidence
- Rv3269, hypothetical protein: weak evidence
- PE_PGRS26, PE-PGRS family protein PE_PGRS26: weak evidence
- adoK, adenosine kinase: weak evidence
- Rv2557, hypothetical protein: weak evidence
- mmuM, homocysteine S-methyltransferase MmuM: weak evidence
- Rv3013, hypothetical protein: weak evidence
- dnaA, chromosomal replication initiator protein DnaA: weak evidence
- Rv2799, membrane protein: weak evidence
- pcaA, cyclopropane mycolic acid synthase: weak evidence
- Rv1360, oxidoreductase: weak evidence
- csoR, copper-sensing transcriptional repressor CsoR: weak evidence
- Rv3096, hypothetical protein: weak evidence
- Rv0991c, hypothetical protein: weak evidence
- Rv3611: weak evidence
- Rv3828c, resolvase: weak evidence
- Rv2798c, hypothetical protein: weak evidence
- PE_PGRS22, PE-PGRS family protein PE_PGRS22: weak evidence
- Rv0497, transmembrane protein: weak evidence
- vapC25, ribonuclease VapC25: weak evidence
- trxB, thioredoxin reductase: weak evidence
- fabD, malonyl CoA-acyl carrier protein transacylase: weak evidence
- narG, nitrate reductase subunit alpha: weak evidence
- gatC, glutamyl-tRNA(GLN) amidotransferase subunit C: weak evidence
- qcrB, ubiquinol-cytochrome C reductase cytochrome subunit B: weak evidence
- Rv1540, RNA pseudouridine synthase: weak evidence
- vapB17, antitoxin VapB17: weak evidence
- Rv2079, hypothetical protein: weak evidence
- Rv3191c, transposase: weak evidence
- ansA, L-aparaginase: weak evidence
- PE_PGRS54, PE-PGRS family protein PE_PGRS54: weak evidence
- smtB, HTH-type transcriptional regulator SmtB: weak evidence
- pbpA, penicillin-binding protein PbpA: weak evidence
- whiB1, transcriptional regulator WhiB1: weak evidence
- alkA, bifunctional regulatory protein/DNA repair enzyme AlkA: weak evidence
- htdY, 3-hydroxyacyl-thioester dehydratase HtdY: weak evidence
- sigD, ECF RNA polymerase sigma factor SigD: weak evidence
- icl, isocitrate lyase: weak evidence
- Rv2146c, transmembrane protein: weak evidence
- Rv1101c, hypothetical protein: weak evidence
